# Plasmodium falciparum elongation factor 2
Class: protein
Family: Ribosomal factors (Plasmodium spp.)

Ligands:
M5717 (pEC50 8.8; plasmodium berghei; P. berghei Luciferase liver stage assay; PMID 26085270)
M5717 (pEC50 8.7; plasmodium falciparum nf54; Male gamete formation; PMID 26085270)
M5717 (pEC50 9.0; plasmodium falciparum 3d7; [3H]-hypoxanthine incorporation assay; PMID 26085270)
M5717 (pEC50 8.0; plasmodium falciparum nf54; Direct SMFA; PMID 26085270)
M5717 (pEC50 8.7; plasmodium falciparum nf54; Indirect SMFA; PMID 26085270)
M5717 (pEC50 8.9; plasmodium falciparum nf54; Female gamete formation; PMID 26085270)